glycyllysine
Azumapecten farreri, Comparative Toxicogenomics Database, MeSH C035809

Effects on cell and tissue processes:
- [sodium arsenate affects peptide metabolic process] which results in increased abundance of glycyllysine, in Gills (PMID 36459772)
